# aminobenzoate decarboxylase
EC 4.1.1.24
Class: Lyases > Carbon-carbon lyases > Carboxy-lyases
Systematic name: aminobenzoate carboxy-lyase (aniline-forming)

Reaction
* 4(or 2)-aminobenzoate = aniline + CO2

Reactions in KEGG
* Anthranilate <=> Aniline + CO2 (R00990)
* 4-Aminobenzoate <=> Aniline + CO2 (R01860)

Substrates
* 4-aminobenzoate; 2-aminobenzoate

Products
* aniline; CO2

Comment
* A pyridoxal-phosphate protein.

History
* EC 4.1.1.24 created 1961

References
* McCullough WG et al. Enzymatic decarboxylation of three aminobenzoates. J Am Chem Soc 79:628-630 (1957)
